# Acetyl-coenzyme A synthetase 1 (ACS1, YAL054C, UniProt Q01574); also called Acetate--CoA ligase 1, Acyl-activating enzyme 1

Organism: Saccharomyces cerevisiae S288C
EC: 6.2.1.1
Location: Microsome (Potential). Cytoplasm. Mitochondrion. Nucleus
General function: Involved in acetate-CoA ligase activity
Specific function: Catalyzes the production of acetyl-CoA. Provides the acetyl-CoA source for histone acetylation in the nucleus. "Aerobic" isozyme of acetyl-coenzyme A synthetase, which supports growth on nonfermentable carbon sources such as glycerol and ethanol. May be required for assimilation of ethanol and acetate

## Pathways
Pyruvate metabolism (PW002447); Glycolysis / Gluconeogenesis (ec00010); Methane metabolism (ec00680); Propanoate metabolism (ec00640); Pyruvate metabolism (ec00620)

## Reactions
Acetyl-CoA + Adenosine monophosphate <=> Coenzyme A + Acetyl adenylate
Acetyl adenylate + Pyrophosphate <=> Acetic acid + Adenosine triphosphate
Adenosine triphosphate + Acetic acid + Coenzyme A => Adenosine monophosphate + Pyrophosphate + Acetyl-CoA

## Metabolites
Coenzyme A; Acetic acid; Adenosine monophosphate; Adenosine triphosphate; Pyrophosphate; Acetyl-CoA; propionyl-CoA; propionic acid; Acetyl adenylate

## Gene Ontology
Function: binding; nucleoside binding; purine nucleoside binding; adenyl nucleotide binding; adenyl ribonucleotide binding; ligase activity, forming carbon-sulfur bonds; CoA-ligase activity; AMP binding; acetate-CoA ligase activity; catalytic activity; ligase activity
Process: metabolic process

## References
PMID 1363452, PMID 7731988, PMID 17322287, PMID 7642141, PMID 8910545, PMID 9252575, PMID 11914276, PMID 14562095, PMID 14562106, PMID 14576278, PMID 16857587, PMID 14769018